# Cytokinetic bridge;Microtubules
Organism: Homo sapiens
Source: HPA subcellular, additional location

Members (5):
AKNAD1, FKBP6, FRYL, HPF1, PCIF1